Excitatory Amino Acid Agonists
Homo sapiens, Comparative Toxicogenomics Database, MeSH D018690

Excitatory Amino Acid Agonists results in increased expression of mRNA:
- COL1A1, COL3A1, GRIN2C, GRIN2D (PMID 28987794)

Excitatory Amino Acid Agonists results in decreased expression of mRNA:
- GRIN2A, GRIN2B (PMID 28987794)

Excitatory Amino Acid Agonists results in increased phosphorylation of protein:
- MAPK1, MAPK3 (PMID 28987794)

Excitatory Amino Acid Agonists results in increased expression of protein:
- GRIN2D (PMID 28987794)

Excitatory Amino Acid Agonists affects the phosphorylation of protein:
- GSK3B (PMID 24675465)

Interactions in context:
- MFN2 protein inhibits the reaction [Excitatory Amino Acid Agonists results in increased expression of CASP3 protein modified form] (PMID 25416777)
- Dizocilpine Maleate inhibits the reaction [Excitatory Amino Acid Agonists results in increased expression of COL1A1 mRNA] (PMID 28987794)
- Excitatory Amino Acid Antagonists inhibits the reaction [Excitatory Amino Acid Agonists results in increased expression of COL1A1 mRNA] (PMID 28987794)
- U 0126 inhibits the reaction [Excitatory Amino Acid Agonists results in increased expression of COL1A1 mRNA] (PMID 28987794)
- Dizocilpine Maleate inhibits the reaction [Excitatory Amino Acid Agonists results in increased expression of COL3A1 mRNA] (PMID 28987794)
- U 0126 inhibits the reaction [Excitatory Amino Acid Agonists results in increased expression of COL3A1 mRNA] (PMID 28987794)
- Dizocilpine Maleate inhibits the reaction [[GRIN1 protein co-treated with GRIN2A protein] results in increased susceptibility to Excitatory Amino Acid Agonists] (PMID 19224577)
- Excitatory Amino Acid Agonists binds to and results in increased activity of [GRIN1 protein binds to GRIN2A protein] (PMID 11812690)
- [GRIN1 protein co-treated with GRIN2A protein] results in increased susceptibility to Excitatory Amino Acid Agonists (PMID 19224577)
- [GRIN1 protein co-treated with GRIN2B protein] results in increased susceptibility to Excitatory Amino Acid Agonists (PMID 19224577)
- Urethane inhibits the reaction [Excitatory Amino Acid Agonists binds to and results in increased activity of [GRIN1 protein binds to GRIN2A protein]] (PMID 11812690)
- Resveratrol inhibits the reaction [Excitatory Amino Acid Agonists affects the phosphorylation of GSK3B protein] (PMID 24675465)
- Dizocilpine Maleate inhibits the reaction [Excitatory Amino Acid Agonists results in increased phosphorylation of MAPK1 protein] (PMID 28987794)
- Excitatory Amino Acid Antagonists inhibits the reaction [Excitatory Amino Acid Agonists results in increased phosphorylation of MAPK1 protein] (PMID 28987794)
- U 0126 inhibits the reaction [Excitatory Amino Acid Agonists results in increased phosphorylation of MAPK1 protein] (PMID 28987794)
- Dizocilpine Maleate inhibits the reaction [Excitatory Amino Acid Agonists results in increased phosphorylation of MAPK3 protein] (PMID 28987794)
- Excitatory Amino Acid Antagonists inhibits the reaction [Excitatory Amino Acid Agonists results in increased phosphorylation of MAPK3 protein] (PMID 28987794)
- U 0126 inhibits the reaction [Excitatory Amino Acid Agonists results in increased phosphorylation of MAPK3 protein] (PMID 28987794)
- MFN2 protein results in decreased susceptibility to Excitatory Amino Acid Agonists (PMID 25416777)

Effects on cell and tissue processes:
- MFN2 protein inhibits the reaction [Excitatory Amino Acid Agonists results in decreased aerobic respiration], in Spinal Cord, Motor Neurons, Cells, Cultured (PMID 25416777)
- MFN2 protein inhibits the reaction [Excitatory Amino Acid Agonists results in increased mitochondrion disassembly], in Spinal Cord, Motor Neurons, Cells, Cultured (PMID 25416777)
- MFN2 protein inhibits the reaction [Excitatory Amino Acid Agonists results in increased negative regulation of ATP biosynthetic process], in Spinal Cord, Motor Neurons, Cells, Cultured (PMID 25416777)
- Dizocilpine Maleate inhibits the reaction [Excitatory Amino Acid Agonists results in increased positive regulation of cell death], in HEK293 Cells (PMID 19224577)
- Dizocilpine Maleate inhibits the reaction [[GRIN1 protein co-treated with GRIN2B protein] promotes the reaction [Excitatory Amino Acid Agonists results in increased positive regulation of cell death]], in HEK293 Cells (PMID 19224577)
- Excitatory Amino Acid Agonists results in increased positive regulation of cell death, in HEK293 Cells (PMID 19224577)
- [GRIN1 protein co-treated with GRIN2A protein] promotes the reaction [Excitatory Amino Acid Agonists results in increased positive regulation of cell death], in HEK293 Cells (PMID 19224577)
- [GRIN1 protein co-treated with GRIN2B protein] promotes the reaction [Excitatory Amino Acid Agonists results in increased positive regulation of cell death], in HEK293 Cells (PMID 19224577)
- notoginsenoside R1 inhibits the reaction [Excitatory Amino Acid Agonists results in increased positive regulation of cell death], in HEK293 Cells (PMID 19224577)
- notoginsenoside R1 inhibits the reaction [[GRIN1 protein co-treated with GRIN2B protein] promotes the reaction [Excitatory Amino Acid Agonists results in increased positive regulation of cell death]], in HEK293 Cells (PMID 19224577)
- Dizocilpine Maleate inhibits the reaction [Excitatory Amino Acid Agonists results in increased positive regulation of cell population proliferation], in Fetus, Lung, Fibroblasts, Cell Line (PMID 28987794)
- Excitatory Amino Acid Agonists results in increased positive regulation of cell population proliferation, in Fetus, Lung, Fibroblasts, Cell Line (PMID 28987794)
- Excitatory Amino Acid Antagonists inhibits the reaction [Excitatory Amino Acid Agonists results in increased positive regulation of cell population proliferation], in Fetus, Lung, Fibroblasts, Cell Line (PMID 28987794)
- U 0126 inhibits the reaction [Excitatory Amino Acid Agonists results in increased positive regulation of cell population proliferation], in Fetus, Lung, Fibroblasts, Cell Line (PMID 28987794)
- Dizocilpine Maleate inhibits the reaction [Excitatory Amino Acid Agonists results in increased positive regulation of collagen biosynthetic process], in Fetus, Lung, Fibroblasts, Cell Line (PMID 28987794)
- Excitatory Amino Acid Agonists results in increased positive regulation of collagen biosynthetic process, in Fetus, Lung, Fibroblasts, Cell Line (PMID 28987794)
- Excitatory Amino Acid Antagonists inhibits the reaction [Excitatory Amino Acid Agonists results in increased positive regulation of collagen biosynthetic process], in Fetus, Lung, Fibroblasts, Cell Line (PMID 28987794)
- U 0126 inhibits the reaction [Excitatory Amino Acid Agonists results in increased positive regulation of collagen biosynthetic process], in Fetus, Lung, Fibroblasts, Cell Line (PMID 28987794)
- Dizocilpine Maleate inhibits the reaction [Excitatory Amino Acid Agonists results in increased positive regulation of cytosolic calcium ion concentration], in Fetus, Lung, Fibroblasts, Cell Line (PMID 28987794)
- Excitatory Amino Acid Agonists results in increased positive regulation of cytosolic calcium ion concentration, in Fetus, Lung, Fibroblasts, Cell Line (PMID 28987794)
- MFN2 protein inhibits the reaction [Excitatory Amino Acid Agonists results in decreased positive regulation of mitochondrial membrane potential], in Spinal Cord, Motor Neurons, Cells, Cultured (PMID 25416777)
- MFN2 protein inhibits the reaction [Excitatory Amino Acid Agonists results in increased positive regulation of neuron death], in Spinal Cord, Motor Neurons, Cells, Cultured (PMID 25416777)
- Excitatory Amino Acid Agonists results in increased positive regulation of NMDA glutamate receptor activity, in Fetus, Lung, Fibroblasts, Cell Line (PMID 28987794)
- MFN2 protein inhibits the reaction [Excitatory Amino Acid Agonists results in increased positive regulation of reactive oxygen species biosynthetic process], in Spinal Cord, Motor Neurons, Cells, Cultured (PMID 25416777)
